Organism: Rhizobiales
Source: RegPrecise 3
Regulator type: Transcription factor
Genomes: Mesorhizobium loti MAFF303099 (3 genes); Agrobacterium tumefaciens str. C58 (Cereon) (9 genes); Sinorhizobium meliloti 1021 (6 genes); Rhizobium etli CFN 42 (2 genes)
Most common sites: AATTTGACGCGCGCAACTCT, AGAGTTGCGCGCGTCAAATT, AAATTTACGCATGTATTGTT, AACAATACATGCGTAAATTT, ATATTGACGCGCGTAAACTT, AAATTGACGCGCGGTAAGTT

Regulated gene orthologs, most conserved first:
- fruK (Fructokinase (EC 2.7.1.4)): 4 of 4 genomes (mll7216, Atu3166, SMb21374, RHE_PC00220)
- agaZ (Tagatose 6-phosphate kinase): 4 of 4 genomes (mll7215, Atu3167, SMb21373, RHE_PC00221)
- smoR (Transcriptional regulator for sorbitol and mannitol utilization, LacI family): 3 of 4 genomes (mlr7217, Atu3162, SMb21372)
- smoE (ABC transporter, substrate binding protein (sorbitol/mannitol)): 1 of 4 genomes (Atu3165)
- smoS (sorbitol dehydrogenase): 1 of 4 genomes (Atu3164)
- Atu3163 (zinc-binding dehydrogenase): 1 of 4 genomes (Atu3163)

Regulog: SmoR - Rhizobiales
Biological process: Sorbitol utilization; Mannitol utilization
Effector: Mannitol; Sorbitol
Regulator family: LacI
